STOX1 (storkhead box 1)
Homo sapiens, OmniPath curated transcription factor targets

Targets, with the resources that list them (1):
- CNTNAP2 (contactin associated protein 2): CollecTRI, SIGNOR; PMID 22728895
